MNXR109801: ethylbenzene:(acceptor) oxidoreductase

Reaction: Reduced acceptor (MNXM1102419) + (S)-1-phenylethanol (MNXM730053) = ethylbenzene (MNXM2120) + Acceptor (MNXM8975) + H2O (WATER)
Not balanced or not checked.
EC numbers: 1.17.99.2 (ethylbenzene hydroxylase)

The same reaction in each source database:
- KEGG R05745 (ethylbenzene:(acceptor) oxidoreductase): Ethylbenzene + H2O + Acceptor <=> (S)-1-Phenylethanol + Reduced acceptor
